MNXR185551: reaction in the MetaNetX namespace

Reaction: 12-ethyl-8-isobutylbacteriochlorophyllide d (MNXM1100397) = 12-ethyl-8-isobutyl-3-vinylbacteriochlorophyllide d (MNXM1100725) + H2O (WATER)
Mass and charge balanced.
Compounds:
- 12-ethyl-8-isobutylbacteriochlorophyllide d (MNXM1100397; seedM:cpd31509), C36H40MgN4O4, charge -1, SMILES CCC1=C2C=C3C(CC(C)C)=C(C)C4=CC5=C([C@@H](C)O)C(C)=C6C=C7[C@@H](C)[C@H](CCC(=O)[O-])C8=C9CC(=O)C1=C9N2[Mg](N65)(N78)~N43
- 12-ethyl-8-isobutyl-3-vinylbacteriochlorophyllide d (MNXM1100725; seedM:cpd34064), C36H38MgN4O3, charge -1, SMILES C=CC1=C2C=C3C(C)=C(CC(C)C)C4=CC5=C(CC)C6=C7C(=C8[C@@H](CCC(=O)[O-])[C@H](C)C9=CC(=C1C)N2[Mg](N57)(N98)~N34)CC6=O
- H2O (WATER; mnx:WATER), H2O, charge 0, SMILES [H]O[H]

The same reaction in each source database:
- ModelSEED rxn44122: 12-ethyl-8-isobutylbacteriochlorophyllide d = H2O + 12-ethyl-8-isobutyl-3-vinylbacteriochlorophyllide d
